6-hydroxy-5-((p- sulfophenyl)azo)-2-naphthalenesulfonic acid disodium salt (part 2 of 2)
Homo sapiens, Comparative Toxicogenomics Database, MeSH C005842

- [Glycochenodeoxycholic Acid co-treated with Deoxycholic Acid co-treated with Chenodeoxycholic Acid co-treated with Glycodeoxycholic Acid co-treated with Glycocholic Acid co-treated with 6-hydroxy-5-((p- sulfophenyl)azo)-2-naphthalenesulfonic acid disodium salt] results in decreased expression of GSTA3 mRNA (PMID 33819548)
- [Glycochenodeoxycholic Acid co-treated with Deoxycholic Acid co-treated with Chenodeoxycholic Acid co-treated with Glycodeoxycholic Acid co-treated with Glycocholic Acid co-treated with 6-hydroxy-5-((p- sulfophenyl)azo)-2-naphthalenesulfonic acid disodium salt] results in increased expression of GSTA4 mRNA (PMID 33819548)
- [Glycochenodeoxycholic Acid co-treated with Deoxycholic Acid co-treated with Chenodeoxycholic Acid co-treated with Glycodeoxycholic Acid co-treated with Glycocholic Acid co-treated with 6-hydroxy-5-((p- sulfophenyl)azo)-2-naphthalenesulfonic acid disodium salt] results in decreased expression of GSTT1 mRNA (PMID 33819548)
- [Glycochenodeoxycholic Acid co-treated with Deoxycholic Acid co-treated with Chenodeoxycholic Acid co-treated with Glycodeoxycholic Acid co-treated with Glycocholic Acid co-treated with 6-hydroxy-5-((p- sulfophenyl)azo)-2-naphthalenesulfonic acid disodium salt] results in decreased expression of HGF mRNA (PMID 33819548)
- HNMT gene SNP affects the susceptibility to [6-hydroxy-5-((p- sulfophenyl)azo)-2-naphthalenesulfonic acid disodium salt co-treated with azo rubin S co-treated with quinoline yellow co-treated with Allura Red AC Dye co-treated with Sodium Benzoate] (PMID 20551163)
- HNMT gene SNP affects the susceptibility to [6-hydroxy-5-((p- sulfophenyl)azo)-2-naphthalenesulfonic acid disodium salt co-treated with azo rubin S co-treated with Tartrazine co-treated with ponceau 4R co-treated with Sodium Benzoate] (PMID 20551163)
- [Glycochenodeoxycholic Acid co-treated with Deoxycholic Acid co-treated with Chenodeoxycholic Acid co-treated with Glycodeoxycholic Acid co-treated with Glycocholic Acid co-treated with 6-hydroxy-5-((p- sulfophenyl)azo)-2-naphthalenesulfonic acid disodium salt] results in decreased expression of HPX mRNA (PMID 33819548)
- [Glycochenodeoxycholic Acid co-treated with Deoxycholic Acid co-treated with Chenodeoxycholic Acid co-treated with Glycodeoxycholic Acid co-treated with Glycocholic Acid co-treated with 6-hydroxy-5-((p- sulfophenyl)azo)-2-naphthalenesulfonic acid disodium salt] results in decreased expression of HSD3B7 mRNA (PMID 33819548)
- [6-hydroxy-5-((p- sulfophenyl)azo)-2-naphthalenesulfonic acid disodium salt co-treated with Glycochenodeoxycholic Acid co-treated with Deoxycholic Acid co-treated with Chenodeoxycholic Acid co-treated with Glycodeoxycholic Acid co-treated with Glycocholic Acid] results in increased expression of HTATIP2 mRNA (PMID 34589561)
- [Glycochenodeoxycholic Acid co-treated with Deoxycholic Acid co-treated with Chenodeoxycholic Acid co-treated with Glycodeoxycholic Acid co-treated with Glycocholic Acid co-treated with 6-hydroxy-5-((p- sulfophenyl)azo)-2-naphthalenesulfonic acid disodium salt] results in decreased expression of IFI16 mRNA (PMID 33819548)
- [Glycochenodeoxycholic Acid co-treated with Deoxycholic Acid co-treated with Chenodeoxycholic Acid co-treated with Glycodeoxycholic Acid co-treated with Glycocholic Acid co-treated with 6-hydroxy-5-((p- sulfophenyl)azo)-2-naphthalenesulfonic acid disodium salt] results in increased expression of IGFBP1 mRNA (PMID 33819548)
- [Glycochenodeoxycholic Acid co-treated with Deoxycholic Acid co-treated with Chenodeoxycholic Acid co-treated with Glycodeoxycholic Acid co-treated with Glycocholic Acid co-treated with 6-hydroxy-5-((p- sulfophenyl)azo)-2-naphthalenesulfonic acid disodium salt] results in increased expression of IL1R1 mRNA (PMID 33819548)
- [Glycochenodeoxycholic Acid co-treated with Deoxycholic Acid co-treated with Chenodeoxycholic Acid co-treated with Glycodeoxycholic Acid co-treated with Glycocholic Acid co-treated with 6-hydroxy-5-((p- sulfophenyl)azo)-2-naphthalenesulfonic acid disodium salt] results in decreased expression of IL6 mRNA (PMID 33819548)
- [6-hydroxy-5-((p- sulfophenyl)azo)-2-naphthalenesulfonic acid disodium salt co-treated with Glycochenodeoxycholic Acid co-treated with Deoxycholic Acid co-treated with Chenodeoxycholic Acid co-treated with Glycodeoxycholic Acid co-treated with Glycocholic Acid] results in increased expression of INSC mRNA (PMID 34589561)
- [Glycochenodeoxycholic Acid co-treated with Deoxycholic Acid co-treated with Chenodeoxycholic Acid co-treated with Glycodeoxycholic Acid co-treated with Glycocholic Acid co-treated with 6-hydroxy-5-((p- sulfophenyl)azo)-2-naphthalenesulfonic acid disodium salt] results in increased expression of JUN mRNA (PMID 33819548)
- [6-hydroxy-5-((p- sulfophenyl)azo)-2-naphthalenesulfonic acid disodium salt co-treated with Glycochenodeoxycholic Acid co-treated with Deoxycholic Acid co-treated with Chenodeoxycholic Acid co-treated with Glycodeoxycholic Acid co-treated with Glycocholic Acid] results in decreased expression of KIF14 mRNA (PMID 34589561)
- [6-hydroxy-5-((p- sulfophenyl)azo)-2-naphthalenesulfonic acid disodium salt co-treated with Glycochenodeoxycholic Acid co-treated with Deoxycholic Acid co-treated with Chenodeoxycholic Acid co-treated with Glycodeoxycholic Acid co-treated with Glycocholic Acid] results in decreased expression of KIF20A mRNA (PMID 34589561)
- [6-hydroxy-5-((p- sulfophenyl)azo)-2-naphthalenesulfonic acid disodium salt co-treated with Glycochenodeoxycholic Acid co-treated with Deoxycholic Acid co-treated with Chenodeoxycholic Acid co-treated with Glycodeoxycholic Acid co-treated with Glycocholic Acid] results in increased expression of KRT222 mRNA (PMID 34589561)
- [6-hydroxy-5-((p- sulfophenyl)azo)-2-naphthalenesulfonic acid disodium salt co-treated with Glycochenodeoxycholic Acid co-treated with Deoxycholic Acid co-treated with Chenodeoxycholic Acid co-treated with Glycodeoxycholic Acid co-treated with Glycocholic Acid] results in increased expression of LAMA1 mRNA (PMID 34589561)
- [6-hydroxy-5-((p- sulfophenyl)azo)-2-naphthalenesulfonic acid disodium salt co-treated with Glycochenodeoxycholic Acid co-treated with Deoxycholic Acid co-treated with Chenodeoxycholic Acid co-treated with Glycodeoxycholic Acid co-treated with Glycocholic Acid] results in decreased expression of LBP mRNA (PMID 34589561)
- [Glycochenodeoxycholic Acid co-treated with Deoxycholic Acid co-treated with Chenodeoxycholic Acid co-treated with Glycodeoxycholic Acid co-treated with Glycocholic Acid co-treated with 6-hydroxy-5-((p- sulfophenyl)azo)-2-naphthalenesulfonic acid disodium salt] results in decreased expression of LBP mRNA (PMID 33819548)
- [Glycochenodeoxycholic Acid co-treated with Deoxycholic Acid co-treated with Chenodeoxycholic Acid co-treated with Glycodeoxycholic Acid co-treated with Glycocholic Acid co-treated with 6-hydroxy-5-((p- sulfophenyl)azo)-2-naphthalenesulfonic acid disodium salt] results in decreased expression of MAF mRNA (PMID 33819548)
- [Glycochenodeoxycholic Acid co-treated with Deoxycholic Acid co-treated with Chenodeoxycholic Acid co-treated with Glycodeoxycholic Acid co-treated with Glycocholic Acid co-treated with 6-hydroxy-5-((p- sulfophenyl)azo)-2-naphthalenesulfonic acid disodium salt] results in decreased expression of MAFF mRNA (PMID 33819548)
- [Glycochenodeoxycholic Acid co-treated with Deoxycholic Acid co-treated with Chenodeoxycholic Acid co-treated with Glycodeoxycholic Acid co-treated with Glycocholic Acid co-treated with 6-hydroxy-5-((p- sulfophenyl)azo)-2-naphthalenesulfonic acid disodium salt] results in increased expression of MAP2K6 mRNA (PMID 33819548)
- [6-hydroxy-5-((p- sulfophenyl)azo)-2-naphthalenesulfonic acid disodium salt co-treated with Glycochenodeoxycholic Acid co-treated with Deoxycholic Acid co-treated with Chenodeoxycholic Acid co-treated with Glycodeoxycholic Acid co-treated with Glycocholic Acid] results in decreased expression of MCTP1 mRNA (PMID 34589561)
- [Glycochenodeoxycholic Acid co-treated with Deoxycholic Acid co-treated with Chenodeoxycholic Acid co-treated with Glycodeoxycholic Acid co-treated with Glycocholic Acid co-treated with 6-hydroxy-5-((p- sulfophenyl)azo)-2-naphthalenesulfonic acid disodium salt] results in increased expression of MGST1 mRNA (PMID 33819548)
- [Glycochenodeoxycholic Acid co-treated with Deoxycholic Acid co-treated with Chenodeoxycholic Acid co-treated with Glycodeoxycholic Acid co-treated with Glycocholic Acid co-treated with 6-hydroxy-5-((p- sulfophenyl)azo)-2-naphthalenesulfonic acid disodium salt] results in decreased expression of MTTP mRNA (PMID 33819548)
- [6-hydroxy-5-((p- sulfophenyl)azo)-2-naphthalenesulfonic acid disodium salt co-treated with Glycochenodeoxycholic Acid co-treated with Deoxycholic Acid co-treated with Chenodeoxycholic Acid co-treated with Glycodeoxycholic Acid co-treated with Glycocholic Acid] results in increased expression of MYOT mRNA (PMID 34589561)
- [6-hydroxy-5-((p- sulfophenyl)azo)-2-naphthalenesulfonic acid disodium salt co-treated with Glycochenodeoxycholic Acid co-treated with Deoxycholic Acid co-treated with Chenodeoxycholic Acid co-treated with Glycodeoxycholic Acid co-treated with Glycocholic Acid] results in increased expression of NEFL mRNA (PMID 34589561)
- [6-hydroxy-5-((p- sulfophenyl)azo)-2-naphthalenesulfonic acid disodium salt co-treated with Glycochenodeoxycholic Acid co-treated with Deoxycholic Acid co-treated with Chenodeoxycholic Acid co-treated with Glycodeoxycholic Acid co-treated with Glycocholic Acid] results in increased expression of OLMALINC mRNA (PMID 34589561)
- [Glycochenodeoxycholic Acid co-treated with Deoxycholic Acid co-treated with Chenodeoxycholic Acid co-treated with Glycodeoxycholic Acid co-treated with Glycocholic Acid co-treated with 6-hydroxy-5-((p- sulfophenyl)azo)-2-naphthalenesulfonic acid disodium salt] results in increased expression of PAH mRNA (PMID 33819548)
- [6-hydroxy-5-((p- sulfophenyl)azo)-2-naphthalenesulfonic acid disodium salt co-treated with Glycochenodeoxycholic Acid co-treated with Deoxycholic Acid co-treated with Chenodeoxycholic Acid co-treated with Glycodeoxycholic Acid co-treated with Glycocholic Acid] results in increased expression of PEG10 mRNA (PMID 34589561)
- [Glycochenodeoxycholic Acid co-treated with Deoxycholic Acid co-treated with Chenodeoxycholic Acid co-treated with Glycodeoxycholic Acid co-treated with Glycocholic Acid co-treated with 6-hydroxy-5-((p- sulfophenyl)azo)-2-naphthalenesulfonic acid disodium salt] results in increased expression of PIK3C2A mRNA (PMID 33819548)
- [6-hydroxy-5-((p- sulfophenyl)azo)-2-naphthalenesulfonic acid disodium salt co-treated with Glycochenodeoxycholic Acid co-treated with Deoxycholic Acid co-treated with Chenodeoxycholic Acid co-treated with Glycodeoxycholic Acid co-treated with Glycocholic Acid] results in decreased expression of PLAC8 mRNA (PMID 34589561)
- [6-hydroxy-5-((p- sulfophenyl)azo)-2-naphthalenesulfonic acid disodium salt co-treated with Glycochenodeoxycholic Acid co-treated with Deoxycholic Acid co-treated with Chenodeoxycholic Acid co-treated with Glycodeoxycholic Acid co-treated with Glycocholic Acid] results in increased expression of PNLIPRP3 mRNA (PMID 34589561)
- [Glycochenodeoxycholic Acid co-treated with Deoxycholic Acid co-treated with Chenodeoxycholic Acid co-treated with Glycodeoxycholic Acid co-treated with Glycocholic Acid co-treated with 6-hydroxy-5-((p- sulfophenyl)azo)-2-naphthalenesulfonic acid disodium salt] results in increased expression of PPARA mRNA (PMID 33819548)
- [6-hydroxy-5-((p- sulfophenyl)azo)-2-naphthalenesulfonic acid disodium salt co-treated with Glycochenodeoxycholic Acid co-treated with Deoxycholic Acid co-treated with Chenodeoxycholic Acid co-treated with Glycodeoxycholic Acid co-treated with Glycocholic Acid] results in decreased expression of PRKAR2B mRNA (PMID 34589561)
- [Glycochenodeoxycholic Acid co-treated with Deoxycholic Acid co-treated with Chenodeoxycholic Acid co-treated with Glycodeoxycholic Acid co-treated with Glycocholic Acid co-treated with 6-hydroxy-5-((p- sulfophenyl)azo)-2-naphthalenesulfonic acid disodium salt] results in increased expression of PRKD3 mRNA (PMID 33819548)
- [6-hydroxy-5-((p- sulfophenyl)azo)-2-naphthalenesulfonic acid disodium salt co-treated with Glycochenodeoxycholic Acid co-treated with Deoxycholic Acid co-treated with Chenodeoxycholic Acid co-treated with Glycodeoxycholic Acid co-treated with Glycocholic Acid] results in increased expression of QPCT mRNA (PMID 34589561)
- [Glycochenodeoxycholic Acid co-treated with Deoxycholic Acid co-treated with Chenodeoxycholic Acid co-treated with Glycodeoxycholic Acid co-treated with Glycocholic Acid co-treated with 6-hydroxy-5-((p- sulfophenyl)azo)-2-naphthalenesulfonic acid disodium salt] results in increased expression of RARA mRNA (PMID 33819548)
- [Glycochenodeoxycholic Acid co-treated with Deoxycholic Acid co-treated with Chenodeoxycholic Acid co-treated with Glycodeoxycholic Acid co-treated with Glycocholic Acid co-treated with 6-hydroxy-5-((p- sulfophenyl)azo)-2-naphthalenesulfonic acid disodium salt] results in increased expression of RASD1 mRNA (PMID 33819548)
- [6-hydroxy-5-((p- sulfophenyl)azo)-2-naphthalenesulfonic acid disodium salt co-treated with Glycochenodeoxycholic Acid co-treated with Deoxycholic Acid co-treated with Chenodeoxycholic Acid co-treated with Glycodeoxycholic Acid co-treated with Glycocholic Acid] results in increased expression of RASGRP1 mRNA (PMID 34589561)
- [Glycochenodeoxycholic Acid co-treated with Deoxycholic Acid co-treated with Chenodeoxycholic Acid co-treated with Glycodeoxycholic Acid co-treated with Glycocholic Acid co-treated with 6-hydroxy-5-((p- sulfophenyl)azo)-2-naphthalenesulfonic acid disodium salt] results in decreased expression of RDH16 mRNA (PMID 33819548)
- [6-hydroxy-5-((p- sulfophenyl)azo)-2-naphthalenesulfonic acid disodium salt co-treated with Glycochenodeoxycholic Acid co-treated with Deoxycholic Acid co-treated with Chenodeoxycholic Acid co-treated with Glycodeoxycholic Acid co-treated with Glycocholic Acid] results in decreased expression of RRM2 mRNA (PMID 34589561)
- [6-hydroxy-5-((p- sulfophenyl)azo)-2-naphthalenesulfonic acid disodium salt co-treated with Glycochenodeoxycholic Acid co-treated with Deoxycholic Acid co-treated with Chenodeoxycholic Acid co-treated with Glycodeoxycholic Acid co-treated with Glycocholic Acid] results in increased expression of RTP3 mRNA (PMID 34589561)
- [Glycochenodeoxycholic Acid co-treated with Deoxycholic Acid co-treated with Chenodeoxycholic Acid co-treated with Glycodeoxycholic Acid co-treated with Glycocholic Acid co-treated with 6-hydroxy-5-((p- sulfophenyl)azo)-2-naphthalenesulfonic acid disodium salt] results in increased expression of SERPINE1 mRNA (PMID 33819548)
- [Glycochenodeoxycholic Acid co-treated with Deoxycholic Acid co-treated with Chenodeoxycholic Acid co-treated with Glycodeoxycholic Acid co-treated with Glycocholic Acid co-treated with 6-hydroxy-5-((p- sulfophenyl)azo)-2-naphthalenesulfonic acid disodium salt] results in decreased expression of SLC10A1 mRNA (PMID 33819548)
- [Glycochenodeoxycholic Acid co-treated with Deoxycholic Acid co-treated with Chenodeoxycholic Acid co-treated with Glycodeoxycholic Acid co-treated with Glycocholic Acid co-treated with 6-hydroxy-5-((p- sulfophenyl)azo)-2-naphthalenesulfonic acid disodium salt] results in decreased expression of SLC22A1 mRNA (PMID 33819548)
- [6-hydroxy-5-((p- sulfophenyl)azo)-2-naphthalenesulfonic acid disodium salt co-treated with Glycochenodeoxycholic Acid co-treated with Deoxycholic Acid co-treated with Chenodeoxycholic Acid co-treated with Glycodeoxycholic Acid co-treated with Glycocholic Acid] results in increased expression of SLC51A mRNA (PMID 34589561)
- [6-hydroxy-5-((p- sulfophenyl)azo)-2-naphthalenesulfonic acid disodium salt co-treated with Glycochenodeoxycholic Acid co-treated with Deoxycholic Acid co-treated with Chenodeoxycholic Acid co-treated with Glycodeoxycholic Acid co-treated with Glycocholic Acid] results in increased expression of SLC51B mRNA (PMID 34589561)
- SLC6A3 gene SNP affects the susceptibility to [6-hydroxy-5-((p- sulfophenyl)azo)-2-naphthalenesulfonic acid disodium salt co-treated with azo rubin S co-treated with quinoline yellow co-treated with Allura Red AC Dye co-treated with Sodium Benzoate] (PMID 20551163)
- SLC6A3 gene SNP affects the susceptibility to [6-hydroxy-5-((p- sulfophenyl)azo)-2-naphthalenesulfonic acid disodium salt co-treated with azo rubin S co-treated with Tartrazine co-treated with ponceau 4R co-treated with Sodium Benzoate] (PMID 20551163)
- [Glycochenodeoxycholic Acid co-treated with Deoxycholic Acid co-treated with Chenodeoxycholic Acid co-treated with Glycodeoxycholic Acid co-treated with Glycocholic Acid co-treated with 6-hydroxy-5-((p- sulfophenyl)azo)-2-naphthalenesulfonic acid disodium salt] results in increased expression of SOD2 mRNA (PMID 33819548)
- [6-hydroxy-5-((p- sulfophenyl)azo)-2-naphthalenesulfonic acid disodium salt co-treated with Glycochenodeoxycholic Acid co-treated with Deoxycholic Acid co-treated with Chenodeoxycholic Acid co-treated with Glycodeoxycholic Acid co-treated with Glycocholic Acid] results in decreased expression of SPC25 mRNA (PMID 34589561)
- [Glycochenodeoxycholic Acid co-treated with Deoxycholic Acid co-treated with Chenodeoxycholic Acid co-treated with Glycodeoxycholic Acid co-treated with Glycocholic Acid co-treated with 6-hydroxy-5-((p- sulfophenyl)azo)-2-naphthalenesulfonic acid disodium salt] results in decreased expression of SULT2A1 mRNA (PMID 33819548)
- Fulvestrant inhibits the reaction [6-hydroxy-5-((p- sulfophenyl)azo)-2-naphthalenesulfonic acid disodium salt results in increased expression of TFF1 mRNA] (PMID 22562034)
- [Glycochenodeoxycholic Acid co-treated with Deoxycholic Acid co-treated with Chenodeoxycholic Acid co-treated with Glycodeoxycholic Acid co-treated with Glycocholic Acid co-treated with 6-hydroxy-5-((p- sulfophenyl)azo)-2-naphthalenesulfonic acid disodium salt] results in increased expression of TFPI mRNA (PMID 33819548)
- [Glycochenodeoxycholic Acid co-treated with Deoxycholic Acid co-treated with Chenodeoxycholic Acid co-treated with Glycodeoxycholic Acid co-treated with Glycocholic Acid co-treated with 6-hydroxy-5-((p- sulfophenyl)azo)-2-naphthalenesulfonic acid disodium salt] results in decreased expression of TJP2 mRNA (PMID 33819548)
- [Glycochenodeoxycholic Acid co-treated with Deoxycholic Acid co-treated with Chenodeoxycholic Acid co-treated with Glycodeoxycholic Acid co-treated with Glycocholic Acid co-treated with 6-hydroxy-5-((p- sulfophenyl)azo)-2-naphthalenesulfonic acid disodium salt] results in increased expression of TLR3 mRNA (PMID 33819548)
- [Glycochenodeoxycholic Acid co-treated with Deoxycholic Acid co-treated with Chenodeoxycholic Acid co-treated with Glycodeoxycholic Acid co-treated with Glycocholic Acid co-treated with 6-hydroxy-5-((p- sulfophenyl)azo)-2-naphthalenesulfonic acid disodium salt] results in increased expression of TNFRSF9 mRNA (PMID 33819548)
- [Glycochenodeoxycholic Acid co-treated with Deoxycholic Acid co-treated with Chenodeoxycholic Acid co-treated with Glycodeoxycholic Acid co-treated with Glycocholic Acid co-treated with 6-hydroxy-5-((p- sulfophenyl)azo)-2-naphthalenesulfonic acid disodium salt] results in decreased expression of TNFSF10 mRNA (PMID 33819548)
- [6-hydroxy-5-((p- sulfophenyl)azo)-2-naphthalenesulfonic acid disodium salt co-treated with Glycochenodeoxycholic Acid co-treated with Deoxycholic Acid co-treated with Chenodeoxycholic Acid co-treated with Glycodeoxycholic Acid co-treated with Glycocholic Acid] results in increased expression of TNFSF11 mRNA (PMID 34589561)
- [Glycochenodeoxycholic Acid co-treated with Deoxycholic Acid co-treated with Chenodeoxycholic Acid co-treated with Glycodeoxycholic Acid co-treated with Glycocholic Acid co-treated with 6-hydroxy-5-((p- sulfophenyl)azo)-2-naphthalenesulfonic acid disodium salt] results in increased expression of TNFSF11 mRNA (PMID 33819548)
- [6-hydroxy-5-((p- sulfophenyl)azo)-2-naphthalenesulfonic acid disodium salt co-treated with Glycochenodeoxycholic Acid co-treated with Deoxycholic Acid co-treated with Chenodeoxycholic Acid co-treated with Glycodeoxycholic Acid co-treated with Glycocholic Acid] results in increased expression of TSGA10 mRNA (PMID 34589561)
- [6-hydroxy-5-((p- sulfophenyl)azo)-2-naphthalenesulfonic acid disodium salt co-treated with Glycochenodeoxycholic Acid co-treated with Deoxycholic Acid co-treated with Chenodeoxycholic Acid co-treated with Glycodeoxycholic Acid co-treated with Glycocholic Acid] results in increased expression of TUBA1A mRNA (PMID 34589561)
- [6-hydroxy-5-((p- sulfophenyl)azo)-2-naphthalenesulfonic acid disodium salt co-treated with Glycochenodeoxycholic Acid co-treated with Deoxycholic Acid co-treated with Chenodeoxycholic Acid co-treated with Glycodeoxycholic Acid co-treated with Glycocholic Acid] results in increased expression of WDR78 mRNA (PMID 34589561)

Effects on cell and tissue processes:
- [HNMT gene SNP affects the susceptibility to [6-hydroxy-5-((p- sulfophenyl)azo)-2-naphthalenesulfonic acid disodium salt co-treated with azo rubin S co-treated with quinoline yellow co-treated with Allura Red AC Dye co-treated with Sodium Benzoate]] which affects behavior (PMID 20551163)
- [HNMT gene SNP affects the susceptibility to [6-hydroxy-5-((p- sulfophenyl)azo)-2-naphthalenesulfonic acid disodium salt co-treated with azo rubin S co-treated with Tartrazine co-treated with ponceau 4R co-treated with Sodium Benzoate]] which affects behavior (PMID 20551163)
- [SLC6A3 gene SNP affects the susceptibility to [6-hydroxy-5-((p- sulfophenyl)azo)-2-naphthalenesulfonic acid disodium salt co-treated with azo rubin S co-treated with quinoline yellow co-treated with Allura Red AC Dye co-treated with Sodium Benzoate]] which affects behavior (PMID 20551163)
- [SLC6A3 gene SNP affects the susceptibility to [6-hydroxy-5-((p- sulfophenyl)azo)-2-naphthalenesulfonic acid disodium salt co-treated with azo rubin S co-treated with Tartrazine co-treated with ponceau 4R co-treated with Sodium Benzoate]] which affects behavior (PMID 20551163)
- 6-hydroxy-5-((p- sulfophenyl)azo)-2-naphthalenesulfonic acid disodium salt affects cellular calcium ion homeostasis, in Neurons, Cell Line, Tumor (PMID 34748853)
- [6-hydroxy-5-((p- sulfophenyl)azo)-2-naphthalenesulfonic acid disodium salt affects cellular calcium ion homeostasis] which results in increased abundance of Calcium, in Neurons, Cell Line, Tumor (PMID 34748853)
- 6-hydroxy-5-((p- sulfophenyl)azo)-2-naphthalenesulfonic acid disodium salt results in decreased cellular metabolic process, in Hepatocytes, Cell Line (PMID 33819548)
- 6-hydroxy-5-((p- sulfophenyl)azo)-2-naphthalenesulfonic acid disodium salt results in decreased cellular metabolic process, in Neurons, Cell Line, Tumor (PMID 34748853)
- 6-hydroxy-5-((p- sulfophenyl)azo)-2-naphthalenesulfonic acid disodium salt affects icosanoid metabolic process, in Neutrophils (PMID 29290353)
- [6-hydroxy-5-((p- sulfophenyl)azo)-2-naphthalenesulfonic acid disodium salt affects icosanoid metabolic process] which results in increased abundance of F2-Isoprostanes, in Neutrophils (PMID 29290353)
- 6-hydroxy-5-((p- sulfophenyl)azo)-2-naphthalenesulfonic acid disodium salt affects leukotriene metabolic process, in Neutrophils (PMID 29290353)
- [6-hydroxy-5-((p- sulfophenyl)azo)-2-naphthalenesulfonic acid disodium salt affects leukotriene metabolic process] which results in increased abundance of Leukotriene B4, in Neutrophils (PMID 29290353)
- 6-hydroxy-5-((p- sulfophenyl)azo)-2-naphthalenesulfonic acid disodium salt results in increased leukotriene production involved in inflammatory response, in Neutrophils (PMID 29290353)
- 6-hydroxy-5-((p- sulfophenyl)azo)-2-naphthalenesulfonic acid disodium salt results in increased prostaglandin production involved in inflammatory response, in Neutrophils (PMID 29290353)
- 6-hydroxy-5-((p- sulfophenyl)azo)-2-naphthalenesulfonic acid disodium salt affects reactive oxygen species metabolic process, in Neurons, Cell Line, Tumor (PMID 34748853)
- [6-hydroxy-5-((p- sulfophenyl)azo)-2-naphthalenesulfonic acid disodium salt affects reactive oxygen species metabolic process] which results in decreased abundance of Reactive Oxygen Species, in Neurons, Cell Line, Tumor (PMID 34748853)
- [6-hydroxy-5-((p- sulfophenyl)azo)-2-naphthalenesulfonic acid disodium salt results in increased serotonin secretion] which results in increased secretion of Serotonin, in Pancreas, Cell Line, Tumor (PMID 36539404)
- 6-hydroxy-5-((p- sulfophenyl)azo)-2-naphthalenesulfonic acid disodium salt results in decreased viral process, in Muscles, Cell Line, Tumor (PMID 31167919)
